Organism: Bacillus subtilis 168
Source: SubtiWiki

Genes in order:
1. cggR (BSU_33950): central glycolytic genes regulator
2. gapA (BSU_33940): glyceraldehyde-3-phosphate dehydrogenase

Repressed by: cggR
Sigma factor: sigA

Operon: cggR to gapA operon
